SLC9A3 (Homo sapiens): relations recorded in Recon X
The pairs below are inferred automatically from reactions and complexes. Any citations are for those, not for the pair itself.

SLC9A3 catalyses a step that follows the step catalysed by ADA [PMID 2536298, 2581505, 7631746, 8199403, 8595899, 10444453 and 3 more]; AKR1A1 [PMID 2536298, 2581505, 7631746, 8199403, 8595899, 10444453 and 3 more]; AKR1B1 [PMID 2536298, 2581505, 7631746, 8199403, 8595899, 10444453 and 3 more]; ALDH1A3 [PMID 2536298, 2581505, 5498429, 7631746, 8199403, 8595899 and 2 more]; ALDH3A1 [PMID 2536298, 2581505, 5498429, 7631746, 8199403, 8595899 and 2 more]; ALDH3B1 [PMID 2536298, 2581505, 5498429, 7631746, 8199403, 8595899 and 2 more]; ALDH3B2 [PMID 2536298, 2581505, 5498429, 7631746, 8199403, 8595899 and 2 more]; AMPD1 [PMID 1400401, 2345176, 2536298, 2581505, 7631746, 8199403 and 3 more]; AMPD2 [PMID 1400401, 2345176, 2536298, 2581505, 7631746, 8199403 and 3 more]; AMPD3 [PMID 1400401, 2345176, 2536298, 2581505, 7631746, 8199403 and 3 more]; AOC1 [PMID 2051998, 2536298, 2581505, 3111885, 7040832, 7631746 and 16 more]; AOC2 [PMID 2536298, 2581505, 4156831, 7631746, 8199403, 8255365 and 12 more]; AOC3 [PMID 2051998, 2536298, 2581505, 3111885, 4156831, 7040832 and 23 more]; ATP1A1 [PMID 2430951, 2477373, 2536298, 2559024, 2581505, 2838329 and 20 more]; ATP1A2 [PMID 2430951, 2477373, 2536298, 2559024, 2581505, 2838329 and 20 more]; ATP1A3 [PMID 2430951, 2477373, 2536298, 2559024, 2581505, 2838329 and 20 more]; ATP1A4 [PMID 2430951, 2477373, 2536298, 2559024, 2581505, 2838329 and 20 more]; ATP1B1 [PMID 2430951, 2477373, 2536298, 2559024, 2581505, 2838329 and 20 more]; ATP1B2 [PMID 2430951, 2477373, 2536298, 2559024, 2581505, 2838329 and 20 more]; ATP1B3 [PMID 2430951, 2477373, 2536298, 2559024, 2581505, 2838329 and 20 more]; ATP1B4 [PMID 2536298, 2581505, 7631746, 7759094, 8199403, 8595899 and 6 more]; CDA [PMID 2536298, 2581505, 7631746, 7923172, 8001985, 8199403 and 6 more]; CLTRN [PMID 2536298, 2581505, 7631746, 7759094, 8199403, 8595899 and 8 more]; CTH [PMID 2536298, 2581505, 6461656, 7631746, 8199403, 8595899 and 4 more]; DCTD [PMID 2536298, 2581505, 7631746, 7642519, 7685356, 8199403 and 3 more].
SLC9A3 catalyses a step that follows the step catalysed by FTCD [PMID 2536298, 2581505, 7631746, 8199403, 8595899, 10444453 and 2 more]; GDA [PMID 2536298, 2581505, 7631746, 8199403, 8595899, 10075721 and 2 more]; GMPR [PMID 2536298, 2581505, 7631746, 8188226, 8199403, 8595899 and 3 more]; GMPR2 [PMID 2536298, 2581505, 7631746, 8188226, 8199403, 8595899 and 3 more]; GNPDA1 [PMID 2536298, 2581505, 7631746, 8199403, 8595899, 9714720 and 2 more]; GNPDA2 [PMID 2536298, 2581505, 7631746, 8199403, 8595899, 9714720 and 2 more]; HAL [PMID 2536298, 2581505, 7631746, 8199403, 8530107, 8595899 and 2 more]; HIBCH [PMID 2536298, 2581505, 3888072, 7631746, 8199403, 8595899 and 2 more]; HMBS [PMID 2536298, 2581505, 2875434, 7631746, 8199403, 8595899 and 2 more]; IDH1 [PMID 319948, 894284, 2536298, 2581505, 3003502, 4436326 and 6 more]; IDH2 [PMID 319948, 894284, 2536298, 2581505, 3003502, 4436326 and 6 more]; MAOA [PMID 2536298, 2581505, 4156831, 7631746, 8199403, 8255365 and 12 more]; MAOB [PMID 2536298, 2581505, 4156831, 7631746, 8199403, 8255365 and 12 more]; PNPO [PMID 2536298, 2581505, 6380540, 7631746, 8199403, 8595899 and 2 more]; RHBG [PMID 1417776, 2536298, 2581505, 7631746, 8199403, 8595899 and 6 more]; RPIA [PMID 2536298, 2581505, 6403048, 7631746, 8199403, 8595899 and 5 more]; RRM1 [PMID 1324004, 2206910, 2536298, 2581505, 7631746, 7759094 and 11 more]; RRM2 [PMID 1324004, 2206910, 2536298, 2581505, 7631746, 7759094 and 11 more]; RRM2B [PMID 1324004, 2206910, 2536298, 2581505, 7631746, 7759094 and 11 more]; SDS [PMID 2536298, 2581505, 7631746, 8199403, 8595899, 10444453 and 2 more]; SLC10A2 [PMID 2536298, 2581505, 6469982, 7592981, 7631746, 7759094 and 9 more]; SLC12A1 [PMID 2536298, 2581505, 7629105, 7631746, 7759094, 8199403 and 8 more]; SLC12A3 [PMID 2536298, 2581505, 7631746, 7759094, 8199403, 8528245 and 7 more]; SLC12A4 [PMID 2536298, 2581505, 7631746, 8199403, 8595899, 8663127 and 7 more]; SLC12A6 [PMID 2536298, 2581505, 7631746, 8199403, 8595899, 8663127 and 7 more].
SLC9A3 catalyses a step that follows the step catalysed by SLC12A7 [PMID 2536298, 2581505, 7631746, 8199403, 8595899, 8663127 and 7 more]; SLC13A1 [PMID 2536298, 2581505, 7631746, 7759094, 8199403, 8595899 and 5 more]; SLC13A2 [PMID 2536298, 2581505, 7631746, 7759094, 8199403, 8595899 and 7 more]; SLC13A3 [PMID 2536298, 2581505, 7631746, 7759094, 8199403, 8595899 and 5 more]; SLC13A4 [PMID 2536298, 2581505, 7631746, 7759094, 8199403, 8595899 and 5 more]; SLC13A5 [PMID 2536298, 2581505, 7631746, 7759094, 8199403, 8595899 and 7 more]; SLC17A1 [PMID 2536298, 2581505, 7631746, 7759094, 8199403, 8595899 and 7 more]; SLC17A2 [PMID 2536298, 2581505, 7631746, 7759094, 8199403, 8595899 and 7 more]; SLC17A3 [PMID 2536298, 2581505, 7631746, 7759094, 8199403, 8595899 and 7 more]; SLC17A4 [PMID 2536298, 2581505, 7631746, 7759094, 8199403, 8595899 and 7 more]; SLC1A1 [PMID 2536298, 2581505, 7631746, 7759094, 8199403, 8595899 and 4 more]; SLC1A2 [PMID 2536298, 2581505, 7631746, 7759094, 8199403, 8595899 and 4 more]; SLC1A4 [PMID 2536298, 2581505, 7631746, 7759094, 8199403, 8595899 and 6 more]; SLC1A5 [PMID 2536298, 2581505, 7631746, 7759094, 8199403, 8595899 and 4 more]; SLC1A6 [PMID 2536298, 2581505, 7631746, 7759094, 8199403, 8595899 and 4 more]; SLC1A7 [PMID 2536298, 2581505, 7631746, 7759094, 8199403, 8595899 and 4 more]; SLC20A1 [PMID 2536298, 2581505, 7631746, 7759094, 8199403, 8595899 and 7 more]; SLC22A5 [PMID 2536298, 2581505, 7631746, 7759094, 8199403, 8595899 and 10 more]; SLC23A1 [PMID 2536298, 2581505, 7631746, 7759094, 8199403, 8595899 and 11 more]; SLC24A2 [PMID 2536298, 2581505, 7631746, 7759094, 8199403, 8595899 and 9 more]; SLC24A3 [PMID 2536298, 2581505, 7631746, 7759094, 8199403, 8595899 and 9 more]; SLC25A20 [PMID 2536298, 2581505, 7631746, 7759094, 8199403, 8595899 and 4 more]; SLC27A2 [PMID 2536298, 2581505, 7631746, 7759094, 8199403, 8595899 and 6 more]; SLC27A3 [PMID 2536298, 2581505, 7631746, 7759094, 8199403, 8595899 and 6 more]; SLC27A4 [PMID 2536298, 2581505, 7631746, 7759094, 8199403, 8595899 and 6 more].
SLC9A3 catalyses a step that follows the step catalysed by SLC27A5 [PMID 2536298, 2581505, 7631746, 7759094, 8199403, 8595899 and 6 more]; SLC28A2 [PMID 2536298, 2581505, 7631746, 7759094, 8199403, 8595899 and 4 more]; SLC28A3 [PMID 2536298, 2581505, 7631746, 7759094, 8199403, 8595899 and 4 more]; SLC34A2 [PMID 2536298, 2581505, 7631746, 7759094, 8199403, 8595899 and 7 more]; SLC34A3 [PMID 2536298, 2581505, 7631746, 7759094, 8199403, 8595899 and 7 more]; SLC38A1 [PMID 1348489, 1376926, 2536298, 2581505, 7534987, 7631746 and 18 more]; SLC38A2 [PMID 1348489, 2536298, 2581505, 7534987, 7631746, 7759094 and 16 more]; SLC38A3 [PMID 2536298, 2581505, 7631746, 7759094, 8199403, 8595899 and 6 more]; SLC38A4 [PMID 1348489, 1376926, 2536298, 2581505, 7534987, 7631746 and 18 more]; SLC38A5 [PMID 2536298, 2581505, 7631746, 7759094, 8199403, 8595899 and 6 more]; SLC3A1 [PMID 2536298, 2581505, 7631746, 7759094, 8199403, 8595899 and 4 more]; SLC3A2 [PMID 1348489, 1376926, 2536298, 2581505, 7534987, 7631746 and 18 more]; SLC4A10 [PMID 2536298, 2581505, 7631746, 7759094, 8199403, 8595899 and 4 more]; SLC4A7 [PMID 2536298, 2581505, 7631746, 7759094, 8199403, 8595899 and 16 more]; SLC4A8 [PMID 2536298, 2581505, 7631746, 7759094, 8199403, 8595899 and 4 more]; SLC5A1 [PMID 1372904, 2490366, 2536298, 2581505, 7537337, 7631746 and 19 more]; SLC5A10 [PMID 1372904, 1415574, 2536298, 2581505, 7537337, 7631746 and 12 more]; SLC5A11 [PMID 1372904, 2536298, 2581505, 7537337, 7631746, 7759094 and 10 more]; SLC5A12 [PMID 1372904, 1415574, 2536298, 2581505, 7537337, 7631746 and 12 more]; SLC5A2 [PMID 1372904, 1415574, 2536298, 2581505, 7537337, 7631746 and 12 more]; SLC5A3 [PMID 1372904, 1415574, 2490366, 2536298, 2581505, 7537337 and 23 more]; SLC5A5 [PMID 1372904, 2490366, 2536298, 2581505, 7537337, 7631746 and 17 more]; SLC5A7 [PMID 2536298, 2581505, 7631746, 7759094, 8199403, 8595899 and 6 more]; SLC5A9 [PMID 1372904, 1415574, 2536298, 2581505, 7537337, 7631746 and 13 more]; SLC6A1 [PMID 2536298, 2581505, 7631746, 7759094, 8199403, 8595899 and 4 more].
SLC9A3 catalyses a step that follows the step catalysed by SLC6A11 [PMID 2536298, 2581505, 7631746, 7759094, 8199403, 8595899 and 4 more]; SLC6A12 [PMID 2536298, 2581505, 7631746, 7759094, 8199403, 8595899 and 4 more]; SLC6A13 [PMID 2536298, 2581505, 7631746, 7759094, 8199403, 8595899 and 4 more]; SLC6A14 [PMID 1348489, 1376926, 2536298, 2581505, 7534987, 7631746 and 21 more]; SLC6A2 [PMID 2536298, 2581505, 7631746, 7759094, 8199403, 8595899 and 4 more]; SLC6A20 [PMID 2536298, 2581505, 7631746, 7759094, 8199403, 8595899 and 8 more]; SLC6A3 [PMID 2536298, 2581505, 7631746, 7759094, 8199403, 8595899 and 4 more]; SLC6A4 [PMID 2536298, 2581505, 7631746, 7759094, 8199403, 8595899 and 4 more]; SLC6A5 [PMID 2536298, 2581505, 7631746, 7759094, 8199403, 8595899 and 4 more]; SLC6A6 [PMID 1324004, 2206910, 2536298, 2581505, 7631746, 7759094 and 11 more]; SLC6A7 [PMID 2536298, 2581505, 7631746, 7759094, 8199403, 8595899 and 4 more]; SLC6A8 [PMID 2536298, 2581505, 7631746, 7759094, 8199403, 8595899 and 4 more]; SLC7A1 [PMID 1348489, 1376926, 2536298, 2581505, 7534987, 7631746 and 18 more]; SLC7A2 [PMID 1348489, 1376926, 2536298, 2581505, 7534987, 7631746 and 18 more]; SLC7A3 [PMID 1348489, 1376926, 2536298, 2581505, 7534987, 7631746 and 18 more]; SLC7A5 [PMID 2536298, 2581505, 7631746, 7759094, 8199403, 8595899 and 5 more]; SLC7A6 [PMID 2536298, 2581505, 7631746, 7759094, 8199403, 8595899 and 7 more]; SLC7A7 [PMID 2536298, 2581505, 7631746, 7759094, 8199403, 8595899 and 6 more]; SLC7A9 [PMID 2536298, 2581505, 7631746, 7759094, 8199403, 8595899 and 4 more]; SLC8A2 [PMID 2484986, 2536298, 2581505, 7631746, 7759094, 8199403 and 5 more]; SLC9A1 [PMID 2536298, 2581505, 7631746, 7759094, 8199403, 8595899 and 3 more]; SLC9A2 [PMID 2536298, 2581505, 7631746, 7759094, 8199403, 8595899 and 3 more]; SLC9A4 [PMID 2536298, 2581505, 7631746, 7759094, 8199403, 8595899 and 3 more]; SLC9A7 [PMID 2536298, 2581505, 7631746, 7759094, 8199403, 8595899 and 5 more]; SLC9A8 [PMID 2536298, 2581505, 7631746, 7759094, 8199403, 8595899 and 5 more].
SLC9A3 catalyses a step that precedes the step catalysed by AKR1A1 [PMID 2536298, 2581505, 7631746, 8199403, 8595899, 10444453 and 3 more]; AKR1B1 [PMID 2536298, 2581505, 7631746, 8199403, 8595899, 10444453 and 3 more]; ATP1A1 [PMID 2430951, 2477373, 2536298, 2559024, 2581505, 2838329 and 20 more]; ATP1A2 [PMID 2430951, 2477373, 2536298, 2559024, 2581505, 2838329 and 20 more]; ATP1A3 [PMID 2430951, 2477373, 2536298, 2559024, 2581505, 2838329 and 20 more]; ATP1A4 [PMID 2430951, 2477373, 2536298, 2559024, 2581505, 2838329 and 20 more]; ATP1B1 [PMID 2430951, 2477373, 2536298, 2559024, 2581505, 2838329 and 20 more]; ATP1B2 [PMID 2430951, 2477373, 2536298, 2559024, 2581505, 2838329 and 20 more]; ATP1B3 [PMID 2430951, 2477373, 2536298, 2559024, 2581505, 2838329 and 20 more]; ATP1B4 [PMID 2536298, 2581505, 7631746, 7759094, 8199403, 8595899 and 6 more]; CLTRN [PMID 2536298, 2581505, 7631746, 7759094, 8199403, 8595899 and 8 more]; CTPS1 [PMID 2536298, 2581505, 7631746, 8199403, 8595899, 10444453 and 1 more]; DCTD [PMID 2536298, 2581505, 7631746, 7642519, 7685356, 8199403 and 3 more]; GLUL [PMID 2536298, 2581505, 7631746, 8199403, 8595899, 10444453 and 1 more]; HIBCH [PMID 2536298, 2581505, 3888072, 7631746, 8199403, 8595899 and 2 more]; LGSN [PMID 2536298, 2581505, 7631746, 8199403, 8595899, 10444453 and 1 more]; PNPO [PMID 2536298, 2581505, 6380540, 7631746, 8199403, 8595899 and 2 more]; RHBG [PMID 1417776, 2536298, 2581505, 7631746, 8199403, 8595899 and 6 more]; RPIA [PMID 2536298, 2581505, 6403048, 7631746, 8199403, 8595899 and 5 more]; RRM1 [PMID 1324004, 2206910, 2536298, 2581505, 7631746, 7759094 and 11 more]; RRM2 [PMID 1324004, 2206910, 2536298, 2581505, 7631746, 7759094 and 11 more]; RRM2B [PMID 1324004, 2206910, 2536298, 2581505, 7631746, 7759094 and 11 more]; SLC10A2 [PMID 2536298, 2581505, 6469982, 7592981, 7631746, 7759094 and 9 more]; SLC12A1 [PMID 2536298, 2581505, 7629105, 7631746, 7759094, 8199403 and 8 more]; SLC12A3 [PMID 2536298, 2581505, 7631746, 7759094, 8199403, 8528245 and 7 more].
SLC9A3 catalyses a step that precedes the step catalysed by SLC12A4 [PMID 2536298, 2581505, 7631746, 8199403, 8595899, 8663127 and 7 more]; SLC12A6 [PMID 2536298, 2581505, 7631746, 8199403, 8595899, 8663127 and 7 more]; SLC12A7 [PMID 2536298, 2581505, 7631746, 8199403, 8595899, 8663127 and 7 more]; SLC13A1 [PMID 2536298, 2581505, 7631746, 7759094, 8199403, 8595899 and 5 more]; SLC13A2 [PMID 2536298, 2581505, 7631746, 7759094, 8199403, 8595899 and 7 more]; SLC13A3 [PMID 2536298, 2581505, 7631746, 7759094, 8199403, 8595899 and 5 more]; SLC13A4 [PMID 2536298, 2581505, 7631746, 7759094, 8199403, 8595899 and 5 more]; SLC13A5 [PMID 2536298, 2581505, 7631746, 7759094, 8199403, 8595899 and 7 more]; SLC17A1 [PMID 2536298, 2581505, 7631746, 8199403, 8595899, 8815811 and 5 more]; SLC17A2 [PMID 2536298, 2581505, 7631746, 8199403, 8595899, 8815811 and 5 more]; SLC17A3 [PMID 2536298, 2581505, 7631746, 8199403, 8595899, 8815811 and 8 more]; SLC17A4 [PMID 2536298, 2581505, 7631746, 8199403, 8595899, 8815811 and 5 more]; SLC1A1 [PMID 2536298, 2581505, 7631746, 7759094, 8199403, 8595899 and 4 more]; SLC1A2 [PMID 2536298, 2581505, 7631746, 7759094, 8199403, 8595899 and 4 more]; SLC1A4 [PMID 2536298, 2581505, 7631746, 7759094, 8199403, 8595899 and 6 more]; SLC1A5 [PMID 2536298, 2581505, 7631746, 7759094, 8199403, 8595899 and 4 more]; SLC1A6 [PMID 2536298, 2581505, 7631746, 7759094, 8199403, 8595899 and 4 more]; SLC1A7 [PMID 2536298, 2581505, 7631746, 7759094, 8199403, 8595899 and 4 more]; SLC20A1 [PMID 2536298, 2581505, 7631746, 8199403, 8595899, 8815811 and 5 more]; SLC22A5 [PMID 2536298, 2581505, 7631746, 7759094, 8199403, 8595899 and 10 more]; SLC23A1 [PMID 2536298, 2581505, 7631746, 7759094, 8199403, 8595899 and 11 more]; SLC24A2 [PMID 2536298, 2581505, 7631746, 7759094, 8199403, 8595899 and 9 more]; SLC24A3 [PMID 2536298, 2581505, 7631746, 7759094, 8199403, 8595899 and 9 more]; SLC25A20 [PMID 2536298, 2581505, 7631746, 7759094, 8199403, 8595899 and 4 more]; SLC27A2 [PMID 2536298, 2581505, 7631746, 7759094, 8199403, 8595899 and 6 more].
SLC9A3 catalyses a step that precedes the step catalysed by SLC27A3 [PMID 2536298, 2581505, 7631746, 7759094, 8199403, 8595899 and 6 more]; SLC27A4 [PMID 2536298, 2581505, 7631746, 7759094, 8199403, 8595899 and 6 more]; SLC27A5 [PMID 2536298, 2581505, 7631746, 7759094, 8199403, 8595899 and 6 more]; SLC28A2 [PMID 2536298, 2581505, 7631746, 7759094, 8199403, 8595899 and 4 more]; SLC28A3 [PMID 2536298, 2581505, 7631746, 7759094, 8199403, 8595899 and 4 more]; SLC34A2 [PMID 2536298, 2581505, 7631746, 8199403, 8595899, 8815811 and 5 more]; SLC34A3 [PMID 2536298, 2581505, 7631746, 8199403, 8595899, 8815811 and 5 more]; SLC38A1 [PMID 1348489, 1376926, 2536298, 2581505, 7534987, 7631746 and 18 more]; SLC38A2 [PMID 1348489, 2536298, 2581505, 7534987, 7631746, 7759094 and 16 more]; SLC38A3 [PMID 2536298, 2581505, 7631746, 7759094, 8199403, 8595899 and 6 more]; SLC38A4 [PMID 1348489, 1376926, 2536298, 2581505, 7534987, 7631746 and 18 more]; SLC38A5 [PMID 2536298, 2581505, 7631746, 7759094, 8199403, 8595899 and 6 more]; SLC3A1 [PMID 2536298, 2581505, 7631746, 7759094, 8199403, 8595899 and 4 more]; SLC3A2 [PMID 1348489, 1376926, 2536298, 2581505, 7534987, 7631746 and 18 more]; SLC4A10 [PMID 2536298, 2581505, 7631746, 7759094, 8199403, 8595899 and 4 more]; SLC4A7 [PMID 2536298, 2581505, 7631746, 7759094, 8199403, 8595899 and 16 more]; SLC4A8 [PMID 2536298, 2581505, 7631746, 7759094, 8199403, 8595899 and 4 more]; SLC5A1 [PMID 1372904, 2490366, 2536298, 2581505, 7537337, 7631746 and 19 more]; SLC5A10 [PMID 1372904, 1415574, 2536298, 2581505, 7537337, 7631746 and 12 more]; SLC5A11 [PMID 1372904, 2536298, 2581505, 7537337, 7631746, 7759094 and 10 more]; SLC5A12 [PMID 1372904, 1415574, 2536298, 2581505, 7537337, 7631746 and 12 more]; SLC5A2 [PMID 1372904, 1415574, 2536298, 2581505, 7537337, 7631746 and 12 more]; SLC5A3 [PMID 1372904, 1415574, 2490366, 2536298, 2581505, 7537337 and 23 more]; SLC5A5 [PMID 1372904, 2490366, 2536298, 2581505, 7537337, 7631746 and 17 more]; SLC5A7 [PMID 2536298, 2581505, 7631746, 7759094, 8199403, 8595899 and 6 more].
SLC9A3 catalyses a step that precedes the step catalysed by SLC5A9 [PMID 1372904, 1415574, 2536298, 2581505, 7537337, 7631746 and 13 more]; SLC6A1 [PMID 2536298, 2581505, 7631746, 7759094, 8199403, 8595899 and 4 more]; SLC6A11 [PMID 2536298, 2581505, 7631746, 7759094, 8199403, 8595899 and 4 more]; SLC6A12 [PMID 2536298, 2581505, 7631746, 7759094, 8199403, 8595899 and 4 more]; SLC6A13 [PMID 2536298, 2581505, 7631746, 7759094, 8199403, 8595899 and 4 more]; SLC6A14 [PMID 1348489, 1376926, 2536298, 2581505, 7534987, 7631746 and 21 more]; SLC6A2 [PMID 2536298, 2581505, 7631746, 7759094, 8199403, 8595899 and 4 more]; SLC6A20 [PMID 2536298, 2581505, 7631746, 7759094, 8199403, 8595899 and 8 more]; SLC6A3 [PMID 2536298, 2581505, 7631746, 7759094, 8199403, 8595899 and 4 more]; SLC6A4 [PMID 2536298, 2581505, 7631746, 7759094, 8199403, 8595899 and 4 more]; SLC6A5 [PMID 2536298, 2581505, 7631746, 7759094, 8199403, 8595899 and 4 more]; SLC6A6 [PMID 1324004, 2206910, 2536298, 2581505, 7631746, 7759094 and 11 more]; SLC6A7 [PMID 2536298, 2581505, 7631746, 7759094, 8199403, 8595899 and 4 more]; SLC6A8 [PMID 2536298, 2581505, 7631746, 7759094, 8199403, 8595899 and 4 more]; SLC7A1 [PMID 1348489, 1376926, 2536298, 2581505, 7534987, 7631746 and 18 more]; SLC7A2 [PMID 1348489, 1376926, 2536298, 2581505, 7534987, 7631746 and 18 more]; SLC7A3 [PMID 1348489, 1376926, 2536298, 2581505, 7534987, 7631746 and 18 more]; SLC7A5 [PMID 2536298, 2581505, 7631746, 7759094, 8199403, 8595899 and 5 more]; SLC7A6 [PMID 2536298, 2581505, 7631746, 7759094, 8199403, 8595899 and 7 more]; SLC7A7 [PMID 2536298, 2581505, 7631746, 7759094, 8199403, 8595899 and 6 more]; SLC7A9 [PMID 2536298, 2581505, 7631746, 8199403, 8595899, 10444453 and 2 more]; SLC8A2 [PMID 2484986, 2536298, 2581505, 7631746, 7759094, 8199403 and 5 more]; SLC9A1 [PMID 2536298, 2581505, 7631746, 7759094, 8199403, 8595899 and 3 more]; SLC9A2 [PMID 2536298, 2581505, 7631746, 7759094, 8199403, 8595899 and 3 more]; SLC9A4 [PMID 2536298, 2581505, 7631746, 7759094, 8199403, 8595899 and 3 more].
SLC9A3 catalyses a step that precedes the step catalysed by SLC9A7 [PMID 2536298, 2581505, 7631746, 7759094, 8199403, 8595899 and 7 more]; SLC9A8 [PMID 2536298, 2581505, 7631746, 7759094, 8199403, 8595899 and 6 more].
SLC9A3 controls transport of the chemical Sodium [PMID 2536298, 2581505, 7631746, 7759094, 8199403, 8595899 and 3 more]; ammonium [PMID 2536298, 2581505, 7631746, 8199403, 8595899, 10444453 and 1 more].